Reaction: octadecanoyl-CoA (MNXM1104352) + ACP (MNXM740696) = CoA (MNXM727276) + Octodecanoyl-ACP (MNXM7607)
Not balanced or not checked.
Compounds:
- octadecanoyl-CoA (MNXM1104352; chebi:57394), C39H66N7O17P3S, charge -4, SMILES CCCCCCCCCCCCCCCCCC(=O)SCCNC(=O)CCNC(=O)[C@H](O)C(C)(C)COP(=O)([O-])OP(=O)([O-])OC[C@H]1O[C@@H](N2C=NC3=C2N=CN=C3N)[C@H](O)[C@@H]1OP(=O)([O-])[O-]
- ACP (MNXM740696; seedM:cpd11493)
- CoA (MNXM727276; chebi:57287), C21H32N7O16P3S, charge -4, SMILES CC(C)(COP(=O)([O-])OP(=O)([O-])OC[C@H]1O[C@@H](N2C=NC3=C2N=CN=C3N)[C@H](O)[C@@H]1OP(=O)([O-])[O-])[C@@H](O)C(=O)NCCC(=O)NCCS
- Octodecanoyl-ACP (MNXM7607; seedM:cpd11573)

The same reaction in each source database:
- ModelSEED: CoA + H+ + Octodecanoyl-ACP = strcoa + ACP

Names: stearyl-ACP:[acyl-carrier-protein] transferase; glucosamine N-acetyltransferase
EC numbers: 2.3.1.3 (glucosamine N-acetyltransferase)
Source identifiers: ModelSEED rxn05459
MetaNetX MNXR134954
